Stabilization, degradation, and activation of the Ci/Gli proteins by the Hh signaling pathway
Variations in Hedgehog signaling: divergence and perpetuation in Sufu regulation of Gli. Laurent Ruel, et al. Genes Dev. 2009 Aug 15;23(16):1843-1848. PMC2725945, F1

Stabilization, degradation, and activation of the Ci/Gli proteins by the Hh signaling pathway. (A) In Drosophila, the absence of Hh allows Ptc to inhibit Smo activity, and full-length Ci (Ci) activity is regulated by three different mechanisms, including phosphorylation, proteolysis, and stabilization. First, phosphorylation of Ci by multiple kinases, including PKA, targets Ci to the ubiquitin/proteasome-mediated partial proteolysis to generate a truncated repressor form of Ci (Ci-R). This step requires the kinesin-like protein Cos2, which acts as a molecular scaffold to bridge Ci and the kinases. Second, the activity of full-length Ci is also blocked by stoichiometric binding of Sufu, but is protected from Hib-dependent degradation. Third, the excess of Ci is controlled by Hib protein, which binds and completely degrades the full-lengh form of Ci. (B) Binding of Hh to Ptc stimulates Smo phosphorylation, which increases Smo cell surface concentration. The activation of Smo stimulates the associated Fu kinase activity and dissociates Ci from the Cos2 complex. This blocks PKA phosphorylation of Ci and subsequent processing. The Fu/Cos2 complex is also necessary to form the active Ci (Ci-A), but the mechanism of this activation, as its regulation by Sufu, is uncertain. (C) In mammals, in the absence of Hh, Ptc is present in the primary cilium and prevents Smo ciliary accumulation. PKA and others kinases phosphorylate Gli and target it for partial degradation to form the truncated repressor form of Gli (Gli-R). It is possible that the scaffolding role of Cos2 in Drosophila might have been replaced by the primary cilia. Independently of cilia, in the cytoplasm, the activity of full-length Gli is further blocked by Sufu, which appears to be the major mechanism for restricting Gli activity in mammals. In addition, Sufu protects Gli2 and Gli3 (but not Gli1) from degradation by Spop, the Hib mammalian homolog. (D) Binding of Hh to Ptc promotes the accumulation and activation of Smo in the cilium. Gli phosphorylation and processing are inhibited, and formation of the transcriptionally activated Gli (Gli-A) is triggered. This activation occurs in the cilia, but can also take place when both primary cilia and Sufu are lacking. The mechanism of Gli activation and Sufu regulation by Shh are not known. In both Drosophila and mammals, Sufu likely plays an important role in the nucleus, not indicated here.

Possible Homo sapiens genes, matched automatically to the figure's text: SUFU, SMO, SPOP
